Pathway: chorismate biosynthesis
Organism: Aeromonas salmonicida (strain A449)

Class: Metabolic intermediate biosynthesis

Sub-pathway: chorismate from D-erythrose 4-phosphate and phosphoenolpyruvate
Step 2 of 7: 3-dehydroquinate synthase, gene aroB (ASA_1126), UniProt A4SK25, EC 4.2.3.4
  7-phospho-2-dehydro-3-deoxy-D-arabino-heptonate = 3-dehydroquinate + phosphate [RHEA:21968]
  Cofactors: Co(2+), Zn(2+), NAD(+)
  Location: Cytoplasm
  Function: Catalyzes the conversion of 3-deoxy-D-arabino-heptulosonate 7-phosphate (DAHP) to dehydroquinate (DHQ).
  Evidence for the pathway: by sequence model
Step 3 of 7: 3-dehydroquinate dehydratase, gene aroQ (ASA_0966), UniProt A4SJM5, EC 4.2.1.10
  3-dehydroquinate = 3-dehydroshikimate + H2O [RHEA:21096]
  Evidence for the pathway: by sequence model
Step 4 of 7: Shikimate dehydrogenase (NADP(+)), gene aroE (ASA_4132), UniProt A4ST49, EC 1.1.1.25
  shikimate + NADP(+) = 3-dehydroshikimate + NADPH + H(+) [RHEA:17737]
  Function: Involved in the biosynthesis of the chorismate, which leads to the biosynthesis of aromatic amino acids. Catalyzes the reversible NADPH linked reduction of 3-dehydroshikimate (DHSA) to yield shikimate (SA).
  Evidence for the pathway: by sequence model
Step 5 of 7: Shikimate kinase, gene aroK (ASA_1125), UniProt A4SK24, EC 2.7.1.71
  shikimate + ATP = 3-phosphoshikimate + ADP + H(+) [RHEA:13121]
  Cofactors: Mg(2+)
  Location: Cytoplasm
  Evidence for the pathway: by sequence model
Step 6 of 7: 3-phosphoshikimate 1-carboxyvinyltransferase, gene aroA (ASA_1859), UniProt A4SM13, EC 2.5.1.19
  3-phosphoshikimate + phosphoenolpyruvate => 5-O-(1-carboxyvinyl)-3-phosphoshikimate + phosphate [RHEA:21256]
  Location: Cytoplasm
  Function: Catalyzes the transfer of the enolpyruvyl moiety of phosphoenolpyruvate (PEP) to the 5-hydroxyl of shikimate-3-phosphate (S3P) to produce enolpyruvyl shikimate-3-phosphate and inorganic phosphate.
  Evidence for the pathway: by sequence model
Step 7 of 7: Chorismate synthase, gene aroC (ASA_1932), UniProt A4SM83, EC 4.2.3.5
  5-O-(1-carboxyvinyl)-3-phosphoshikimate = chorismate + phosphate [RHEA:21020]
  Cofactors: FMNH2
  Function: Catalyzes the anti-1,4-elimination of the C-3 phosphate and the C-6 proR hydrogen from 5-enolpyruvylshikimate-3-phosphate (EPSP) to yield chorismate, which is the branch point compound that serves as the starting substrate for the three terminal pathways of aromatic amino acid biosynthesis. This reaction introduces a second double bond into the aromatic ring system.
  Evidence for the pathway: by sequence model
